EC 2.7.7.27: glucose-1-phosphate adenylyltransferase (BRENDA) (part 12 of 15)
Reaction: ATP + alpha-D-glucose 1-phosphate = diphosphate + ADP-glucose

Protein in Chlorella vulgaris: green alga [Preiss 1978]; studied in [Ballicora 2004]
Natural substrates and products in Chlorella vulgaris: ATP + alpha-D-glucose 1-phosphate <=> diphosphate + ADP-glucose (first unique reaction in synthesis of alpha-1,4-glucosidic linkage) [Preiss 1978]; ATP + alpha-D-glucose 1-phosphate <=> diphosphate + ADP-glucose (one of the main regulatory steps in starch biosynthesis in plants) [Preiss 1978]; ATP + alpha-D-glucose 1-phosphate <=> diphosphate + ADP-glucose (major regulated step in the bacterial glycogen biosynthesis pathway) [Preiss 1978]; ATP + alpha-D-glucose 1-phosphate -> diphosphate + ADP-glucose (first committed step in synthesis of ADP-glucose) [Ballicora 2004]
Substrates and products in Chlorella vulgaris: ATP + alpha-D-glucose 1-phosphate <=> diphosphate + ADP-glucose [Preiss 1978]; ATP + alpha-D-glucose 1-phosphate -> diphosphate + ADP-glucose [Ballicora 2004]
Metals and ions in Chlorella vulgaris: Mg2+ (requirement) [Preiss 1978]
Activators (+) in Chlorella vulgaris: 1,6-Hexanediol bisphosphate (activation) [Preiss 1978]; 2-keto-3-deoxy phosphogluconate (activation) [Preiss 1978]; 2-oxobutyrate (slight activation, pyruvate analog) [Preiss 1978]; 3-phosphoglycerate (activation) [Preiss 1978]; 3-phosphoglycerate (pH-dependent) [Preiss 1978]; D-fructose 1,6-bisphosphate (allosteric activator) [Preiss 1978]; D-fructose 6-phosphate (activation) [Preiss 1978]; D-ribose 5-phosphate (D-fructose 6-phosphate analog) [Preiss 1978]; deoxyribose 5-phosphate (activation, D-fructose 6-phosphate analog) [Preiss 1978]; glyceraldehyde 3-phosphate [Preiss 1978]; Hydroxypyruvate (slight activation, pyruvate analog) [Preiss 1978]; NADPH [Preiss 1978]; phosphoenolpyruvate (activation) [Preiss 1978]; pyridoxal 5'-phosphate (activation) [Preiss 1978]; pyridoxal 5'-phosphate (allosteric activator) [Preiss 1978]; sedoheptulose 1,7-diphosphate (activation) [Preiss 1978]; 3-phosphoglycerate [Ballicora 2004]
Inhibitors (-) in Chlorella vulgaris: ADP (allosteric inhibitor; not) [Preiss 1978]; AMP (allosteric inhibitor; kinetics; not) [Preiss 1978]; phosphate (allosteric inhibitor; kinetics; plants, algae, cyanobacteriae) [Preiss 1978]; phosphoenolpyruvate [Preiss 1978]; trehalose phosphate [Preiss 1978]; phosphate [Ballicora 2004]
KM in Chlorella vulgaris: kinetic study [Preiss 1978]; effect of activators on substrate kinetic parameters of bacterial enzymes [Preiss 1978]
Source tissue in Chlorella vulgaris: endosperm [Preiss 1978]; leaf [Preiss 1978]
Subunits in Chlorella vulgaris: heterotetramer [Ballicora 2004]
Names used in Chlorella vulgaris: ADP-glucose pyrophosphorylase [Ballicora 2004]; ADPGlc PPase [Ballicora 2004]

Protein in Sorghum sp.: studied in [Preiss 1978, Chen 2007]
Natural substrates and products in Sorghum sp.: ATP + alpha-D-glucose 1-phosphate <=> diphosphate + ADP-glucose (first unique reaction in synthesis of alpha-1,4-glucosidic linkage) [Preiss 1978]; ATP + alpha-D-glucose 1-phosphate <=> diphosphate + ADP-glucose (one of the main regulatory steps in starch biosynthesis in plants) [Preiss 1978]; ATP + alpha-D-glucose 1-phosphate <=> diphosphate + ADP-glucose (major regulated step in the bacterial glycogen biosynthesis pathway) [Preiss 1978]; ATP + alpha-D-glucose 1-phosphate <=> ADP-D-glucose + diphosphate [Chen 2007]
Substrates and products in Sorghum sp.: ATP + alpha-D-glucose 1-phosphate <=> diphosphate + ADP-glucose [Preiss 1978]
Metals and ions in Sorghum sp.: Mg2+ (requirement) [Preiss 1978]; Mg2+ [Chen 2007]
Activators (+) in Sorghum sp.: 1,6-Hexanediol bisphosphate (activation) [Preiss 1978]; 2-keto-3-deoxy phosphogluconate (activation) [Preiss 1978]; 2-oxobutyrate (slight activation, pyruvate analog) [Preiss 1978]; 3-phosphoglycerate (activation) [Preiss 1978]; 3-phosphoglycerate (pH-dependent) [Preiss 1978]; D-fructose 1,6-bisphosphate (allosteric activator) [Preiss 1978]; D-fructose 6-phosphate (activation) [Preiss 1978]; D-ribose 5-phosphate (D-fructose 6-phosphate analog) [Preiss 1978]; deoxyribose 5-phosphate (activation, D-fructose 6-phosphate analog) [Preiss 1978]; glyceraldehyde 3-phosphate [Preiss 1978]; Hydroxypyruvate (slight activation, pyruvate analog) [Preiss 1978]; NADPH [Preiss 1978]; phosphoenolpyruvate (activation) [Preiss 1978]; pyridoxal 5'-phosphate (activation) [Preiss 1978]; pyridoxal 5'-phosphate (allosteric activator) [Preiss 1978]; sedoheptulose 1,7-diphosphate (activation) [Preiss 1978]; 3-phosphoglycerate (slight activation, DTT abolishes the activation) [Chen 2007]
Inhibitors (-) in Sorghum sp.: ADP (allosteric inhibitor; not) [Preiss 1978]; AMP (allosteric inhibitor; kinetics; not) [Preiss 1978]; phosphate (allosteric inhibitor; kinetics; plants, algae, cyanobacteriae) [Preiss 1978]; phosphoenolpyruvate [Preiss 1978]; trehalose phosphate [Preiss 1978]
KM in Sorghum sp.: kinetic study [Preiss 1978]; effect of activators on substrate kinetic parameters of bacterial enzymes [Preiss 1978]
Source tissue in Sorghum sp.: endosperm [Preiss 1978]; leaf [Preiss 1978, Chen 2007]
pH optimum in Sorghum sp.: 8 (assay at) [Chen 2007]
Temperature optimum in Sorghum sp.: 37 °C (assay at) [Chen 2007]
Names used in Sorghum sp.: ADP-glucose pyrophosphorylase [Chen 2007]; AGPase [Chen 2007]

Protein in Enterobacter cloacae / Klebsiella aerogenes: studied in [Ribéreau-Gayon 1971, Preiss 1978]
Natural substrates and products in Enterobacter cloacae / Klebsiella aerogenes: ATP + alpha-D-glucose 1-phosphate <=> diphosphate + ADP-glucose (first unique reaction in synthesis of alpha-1,4-glucosidic linkage) [Preiss 1978]; ATP + alpha-D-glucose 1-phosphate <=> diphosphate + ADP-glucose (one of the main regulatory steps in starch biosynthesis in plants) [Preiss 1978]; ATP + alpha-D-glucose 1-phosphate <=> diphosphate + ADP-glucose (major regulated step in the bacterial glycogen biosynthesis pathway) [Preiss 1978]
Substrates and products in Enterobacter cloacae / Klebsiella aerogenes: ATP + alpha-D-glucose 1-phosphate -> diphosphate + ADP-glucose [Ribéreau-Gayon 1971]; ATP + alpha-D-glucose 1-phosphate <=> diphosphate + ADP-glucose [Preiss 1978]
Metals and ions in Enterobacter cloacae / Klebsiella aerogenes: Mg2+ (requirement) [Preiss 1978]
Activators (+) in Enterobacter cloacae / Klebsiella aerogenes: D-fructose 1,6-bisphosphate [Ribéreau-Gayon 1971]; NADPH (activation) [Ribéreau-Gayon 1971, Preiss 1978]; pyridoxal 5'-phosphate (activation) [Ribéreau-Gayon 1971, Preiss 1978]; 1,6-Hexanediol bisphosphate (activation) [Preiss 1978]; 2-keto-3-deoxy phosphogluconate (activation) [Preiss 1978]; 2-oxobutyrate (slight activation, pyruvate analog) [Preiss 1978]; 3-phosphoglycerate (activation) [Preiss 1978]; 3-phosphoglycerate (pH-dependent) [Preiss 1978]; D-fructose 1,6-bisphosphate (allosteric activator) [Preiss 1978]; D-fructose 6-phosphate (activation) [Preiss 1978]; D-ribose 5-phosphate (D-fructose 6-phosphate analog) [Preiss 1978]; deoxyribose 5-phosphate (activation, D-fructose 6-phosphate analog) [Preiss 1978]; glyceraldehyde 3-phosphate [Preiss 1978]; Hydroxypyruvate (slight activation, pyruvate analog) [Preiss 1978]; Enterobacteriaceae with a nonspecific activator site [Preiss 1978]; phosphoenolpyruvate (activation) [Preiss 1978]; pyridoxal 5'-phosphate (allosteric activator) [Preiss 1978]; sedoheptulose 1,7-diphosphate (activation) [Preiss 1978]
Inhibitors (-) in Enterobacter cloacae / Klebsiella aerogenes: ADP [Ribéreau-Gayon 1971]; AMP [Ribéreau-Gayon 1971]; phosphate [Ribéreau-Gayon 1971]; ADP (allosteric inhibitor; not) [Preiss 1978]; AMP (allosteric inhibitor; kinetics; not) [Preiss 1978]; phosphate (allosteric inhibitor; kinetics) [Preiss 1978]; phosphoenolpyruvate [Preiss 1978]; trehalose phosphate [Preiss 1978]
KM in Enterobacter cloacae / Klebsiella aerogenes: kinetic study [Preiss 1978]; effect of activators on substrate kinetic parameters of bacterial enzymes [Preiss 1978]
Source tissue in Enterobacter cloacae / Klebsiella aerogenes: endosperm [Preiss 1978]; leaf [Preiss 1978]

Protein in Escherichia aurescens: studied in [Ribéreau-Gayon 1971, Preiss 1978]
Natural substrates and products in Escherichia aurescens: ATP + alpha-D-glucose 1-phosphate <=> diphosphate + ADP-glucose (first unique reaction in synthesis of alpha-1,4-glucosidic linkage) [Preiss 1978]; ATP + alpha-D-glucose 1-phosphate <=> diphosphate + ADP-glucose (one of the main regulatory steps in starch biosynthesis in plants) [Preiss 1978]; ATP + alpha-D-glucose 1-phosphate <=> diphosphate + ADP-glucose (major regulated step in the bacterial glycogen biosynthesis pathway) [Preiss 1978]
Substrates and products in Escherichia aurescens: ATP + alpha-D-glucose 1-phosphate -> diphosphate + ADP-glucose [Ribéreau-Gayon 1971]; ATP + alpha-D-glucose 1-phosphate <=> diphosphate + ADP-glucose [Preiss 1978]
Metals and ions in Escherichia aurescens: Mg2+ (requirement) [Preiss 1978]
Activators (+) in Escherichia aurescens: D-fructose 1,6-bisphosphate [Ribéreau-Gayon 1971]; NADPH (activation) [Ribéreau-Gayon 1971, Preiss 1978]; pyridoxal 5'-phosphate (activation) [Ribéreau-Gayon 1971, Preiss 1978]; 1,6-Hexanediol bisphosphate (activation) [Preiss 1978]; 2-keto-3-deoxy phosphogluconate (activation) [Preiss 1978]; 2-oxobutyrate (slight activation, pyruvate analog) [Preiss 1978]; 3-phosphoglycerate (activation) [Preiss 1978]; 3-phosphoglycerate (pH-dependent) [Preiss 1978]; D-fructose 1,6-bisphosphate (allosteric activator) [Preiss 1978]; D-fructose 6-phosphate (activation) [Preiss 1978]; D-ribose 5-phosphate (D-fructose 6-phosphate analog) [Preiss 1978]; deoxyribose 5-phosphate (activation, D-fructose 6-phosphate analog) [Preiss 1978]; glyceraldehyde 3-phosphate [Preiss 1978]; Hydroxypyruvate (slight activation, pyruvate analog) [Preiss 1978]; phosphoenolpyruvate (activation) [Preiss 1978]; pyridoxal 5'-phosphate (allosteric activator) [Preiss 1978]; sedoheptulose 1,7-diphosphate (activation) [Preiss 1978]
Inhibitors (-) in Escherichia aurescens: ADP [Ribéreau-Gayon 1971]; AMP [Ribéreau-Gayon 1971]; phosphate [Ribéreau-Gayon 1971]; ADP (allosteric inhibitor; not) [Preiss 1978]; AMP (allosteric inhibitor; kinetics; not) [Preiss 1978]; phosphate (allosteric inhibitor; kinetics) [Preiss 1978]; phosphoenolpyruvate [Preiss 1978]; trehalose phosphate [Preiss 1978]
KM in Escherichia aurescens: kinetic study [Preiss 1978]; effect of activators on substrate kinetic parameters of bacterial enzymes [Preiss 1978]
Source tissue in Escherichia aurescens: endosperm [Preiss 1978]; leaf [Preiss 1978]

Protein in Beta vulgaris: sugar beet [Preiss 1978]; AGPB1 (P55232), AGPS1 (P55233) (AGPB1 (P55232): small subunit; AGPS1 (P55233): large subunit) [Crevillen 2003]
Natural substrates and products in Beta vulgaris: ATP + alpha-D-glucose 1-phosphate <=> diphosphate + ADP-glucose (first unique reaction in synthesis of alpha-1,4-glucosidic linkage) [Preiss 1978]; ATP + alpha-D-glucose 1-phosphate <=> diphosphate + ADP-glucose (one of the main regulatory steps in starch biosynthesis in plants) [Preiss 1978]; ATP + alpha-D-glucose 1-phosphate <=> diphosphate + ADP-glucose (major regulated step in the bacterial glycogen biosynthesis pathway) [Preiss 1978]
Substrates and products in Beta vulgaris: ATP + alpha-D-glucose 1-phosphate <=> diphosphate + ADP-glucose [Preiss 1978]; ATP + alpha-D-glucose 1-phosphate -> diphosphate + ADP-glucose [Crevillen 2003]
Metals and ions in Beta vulgaris: Mg2+ (requirement) [Preiss 1978]
Activators (+) in Beta vulgaris: 1,6-Hexanediol bisphosphate (activation) [Preiss 1978]; 2-keto-3-deoxy phosphogluconate (activation) [Preiss 1978]; 2-oxobutyrate (slight activation, pyruvate analog) [Preiss 1978]; 3-phosphoglycerate (activation) [Preiss 1978]; 3-phosphoglycerate (pH-dependent) [Preiss 1978]; D-fructose 1,6-bisphosphate (allosteric activator) [Preiss 1978]; D-fructose 6-phosphate (activation) [Preiss 1978]; D-ribose 5-phosphate (D-fructose 6-phosphate analog) [Preiss 1978]; deoxyribose 5-phosphate (activation, D-fructose 6-phosphate analog) [Preiss 1978]; glyceraldehyde 3-phosphate [Preiss 1978]; Hydroxypyruvate (slight activation, pyruvate analog) [Preiss 1978]; NADPH [Preiss 1978]; phosphoenolpyruvate (activation) [Preiss 1978]; pyridoxal 5'-phosphate (activation) [Preiss 1978]; pyridoxal 5'-phosphate (allosteric activator) [Preiss 1978]; sedoheptulose 1,7-diphosphate (activation) [Preiss 1978]
Inhibitors (-) in Beta vulgaris: ADP (allosteric inhibitor; not) [Preiss 1978]; AMP (allosteric inhibitor; kinetics; not) [Preiss 1978]; phosphate (allosteric inhibitor; kinetics; plants, algae, cyanobacteriae) [Preiss 1978]; phosphoenolpyruvate [Preiss 1978]; trehalose phosphate [Preiss 1978]
KM in Beta vulgaris: kinetic study [Preiss 1978]; effect of activators on substrate kinetic parameters of bacterial enzymes [Preiss 1978]
Source tissue in Beta vulgaris: endosperm [Preiss 1978]; leaf [Preiss 1978, Crevillen 2003]; fruit [Crevillen 2003]; leaf (sink and source leaves) [Crevillen 2003]

Protein in Phaseolus vulgaris: kidney bean [Preiss 1978]; L. cv. Montcalm [Prasad 2004]
Natural substrates and products in Phaseolus vulgaris: ATP + alpha-D-glucose 1-phosphate <=> diphosphate + ADP-glucose (first unique reaction in synthesis of alpha-1,4-glucosidic linkage) [Preiss 1978]; ATP + alpha-D-glucose 1-phosphate <=> diphosphate + ADP-glucose (one of the main regulatory steps in starch biosynthesis in plants) [Preiss 1978]; ATP + alpha-D-glucose 1-phosphate <=> diphosphate + ADP-glucose (major regulated step in the bacterial glycogen biosynthesis pathway) [Preiss 1978]; elevated CO2 and increasing growth temperatures significantly increase activity of adenosine-5'-diphosphoglucose pyrophosphorylase. The upregulation of leaf carbohydrate metabolism enzymes under elevated CO2 plus temperature would be beneficial for growth and productivity of kidney bean in future climates [Prasad 2004]
Substrates and products in Phaseolus vulgaris: ATP + alpha-D-glucose 1-phosphate <=> diphosphate + ADP-glucose [Preiss 1978]
Metals and ions in Phaseolus vulgaris: Mg2+ (requirement) [Preiss 1978]
Activators (+) in Phaseolus vulgaris: 1,6-Hexanediol bisphosphate (activation) [Preiss 1978]; 2-keto-3-deoxy phosphogluconate (activation) [Preiss 1978]; 2-oxobutyrate (slight activation, pyruvate analog) [Preiss 1978]; 3-phosphoglycerate (activation) [Preiss 1978]; 3-phosphoglycerate (pH-dependent) [Preiss 1978]; D-fructose 1,6-bisphosphate (allosteric activator) [Preiss 1978]; D-fructose 6-phosphate (activation) [Preiss 1978]; D-ribose 5-phosphate (D-fructose 6-phosphate analog) [Preiss 1978]; deoxyribose 5-phosphate (activation, D-fructose 6-phosphate analog) [Preiss 1978]; glyceraldehyde 3-phosphate [Preiss 1978]; Hydroxypyruvate (slight activation, pyruvate analog) [Preiss 1978]; NADPH [Preiss 1978]; phosphoenolpyruvate (activation) [Preiss 1978]; pyridoxal 5'-phosphate (activation) [Preiss 1978]; pyridoxal 5'-phosphate (allosteric activator) [Preiss 1978]; sedoheptulose 1,7-diphosphate (activation) [Preiss 1978]
Inhibitors (-) in Phaseolus vulgaris: ADP (allosteric inhibitor; not) [Preiss 1978]; AMP (allosteric inhibitor; kinetics; not) [Preiss 1978]; phosphate (allosteric inhibitor; kinetics; plants, algae, cyanobacteriae) [Preiss 1978]; phosphoenolpyruvate [Preiss 1978]; trehalose phosphate [Preiss 1978]
KM in Phaseolus vulgaris: kinetic study [Preiss 1978]; effect of activators on substrate kinetic parameters of bacterial enzymes [Preiss 1978]
Source tissue in Phaseolus vulgaris: endosperm [Preiss 1978]; leaf [Preiss 1978]
Names used in Phaseolus vulgaris: adenosine-5'-diphosphoglucose pyrophosphorylase [Prasad 2004]; AGP [Prasad 2004]

Protein in Rhizobium viscosum: studied in [Preiss 1978]
Natural substrates and products in Rhizobium viscosum: ATP + alpha-D-glucose 1-phosphate <=> diphosphate + ADP-glucose (first unique reaction in synthesis of alpha-1,4-glucosidic linkage) [Preiss 1978]; ATP + alpha-D-glucose 1-phosphate <=> diphosphate + ADP-glucose (one of the main regulatory steps in starch biosynthesis in plants) [Preiss 1978]; ATP + alpha-D-glucose 1-phosphate <=> diphosphate + ADP-glucose (major regulated step in the bacterial glycogen biosynthesis pathway) [Preiss 1978]
Substrates and products in Rhizobium viscosum: ATP + alpha-D-glucose 1-phosphate <=> diphosphate + ADP-glucose [Preiss 1978]
Metals and ions in Rhizobium viscosum: Mg2+ (requirement) [Preiss 1978]
Activators (+) in Rhizobium viscosum: 1,6-Hexanediol bisphosphate (activation) [Preiss 1978]; 2-keto-3-deoxy phosphogluconate (activation) [Preiss 1978]; 2-oxobutyrate (slight activation, pyruvate analog) [Preiss 1978]; 3-phosphoglycerate (activation) [Preiss 1978]; 3-phosphoglycerate (pH-dependent) [Preiss 1978]; D-fructose 1,6-bisphosphate (allosteric activator) [Preiss 1978]; D-fructose 6-phosphate (activation) [Preiss 1978]; D-ribose 5-phosphate (D-fructose 6-phosphate analog) [Preiss 1978]; deoxyribose 5-phosphate (activation, D-fructose 6-phosphate analog) [Preiss 1978]; glyceraldehyde 3-phosphate [Preiss 1978]; Hydroxypyruvate (slight activation, pyruvate analog) [Preiss 1978]; NADPH [Preiss 1978]; phosphoenolpyruvate (activation) [Preiss 1978]; pyridoxal 5'-phosphate (activation) [Preiss 1978]; pyridoxal 5'-phosphate (allosteric activator) [Preiss 1978]; pyruvate (activation, kinetics) [Preiss 1978]; sedoheptulose 1,7-diphosphate (activation) [Preiss 1978]
Inhibitors (-) in Rhizobium viscosum: ADP (allosteric inhibitor; not) [Preiss 1978]; AMP (allosteric inhibitor; kinetics; not) [Preiss 1978]; phosphate (allosteric inhibitor; kinetics) [Preiss 1978]; phosphoenolpyruvate (most effective in vitro, D-fructose 6-phosphate protects) [Preiss 1978]; trehalose phosphate [Preiss 1978]
KM in Rhizobium viscosum: kinetic study [Preiss 1978]; effect of activators on substrate kinetic parameters of bacterial enzymes [Preiss 1978]
Source tissue in Rhizobium viscosum: endosperm [Preiss 1978]; leaf [Preiss 1978]
pH optimum in Rhizobium viscosum: shift of pH-optimum in the presence of activator [Preiss 1978]; 8 (in the presence of activator) [Preiss 1978]; 10 (in the absence of activator) [Preiss 1978]

Protein in Auxenochlorella pyrenoidosa: green alga [Preiss 1978]
Natural substrates and products in Auxenochlorella pyrenoidosa: ATP + alpha-D-glucose 1-phosphate <=> diphosphate + ADP-glucose (first unique reaction in synthesis of alpha-1,4-glucosidic linkage) [Preiss 1978]; ATP + alpha-D-glucose 1-phosphate <=> diphosphate + ADP-glucose (one of the main regulatory steps in starch biosynthesis in plants) [Preiss 1978]; ATP + alpha-D-glucose 1-phosphate <=> diphosphate + ADP-glucose (major regulated step in the bacterial glycogen biosynthesis pathway) [Preiss 1978]
Substrates and products in Auxenochlorella pyrenoidosa: ATP + alpha-D-glucose 1-phosphate <=> diphosphate + ADP-glucose [Preiss 1978]
Metals and ions in Auxenochlorella pyrenoidosa: Mg2+ (requirement) [Preiss 1978]
Activators (+) in Auxenochlorella pyrenoidosa: 1,6-Hexanediol bisphosphate (activation) [Preiss 1978]; 2-keto-3-deoxy phosphogluconate (activation) [Preiss 1978]; 2-oxobutyrate (slight activation, pyruvate analog) [Preiss 1978]; 3-phosphoglycerate (activation) [Preiss 1978]; 3-phosphoglycerate (pH-dependent) [Preiss 1978]; D-fructose 1,6-bisphosphate (allosteric activator) [Preiss 1978]; D-fructose 6-phosphate (activation) [Preiss 1978]; D-ribose 5-phosphate (D-fructose 6-phosphate analog) [Preiss 1978]; deoxyribose 5-phosphate (activation, D-fructose 6-phosphate analog) [Preiss 1978]; glyceraldehyde 3-phosphate [Preiss 1978]; Hydroxypyruvate (slight activation, pyruvate analog) [Preiss 1978]; NADPH [Preiss 1978]; phosphoenolpyruvate (activation) [Preiss 1978]; pyridoxal 5'-phosphate (activation) [Preiss 1978]; pyridoxal 5'-phosphate (allosteric activator) [Preiss 1978]; sedoheptulose 1,7-diphosphate (activation) [Preiss 1978]
Inhibitors (-) in Auxenochlorella pyrenoidosa: ADP (allosteric inhibitor; not) [Preiss 1978]; AMP (allosteric inhibitor; kinetics; not) [Preiss 1978]; phosphate (allosteric inhibitor; kinetics; plants, algae, cyanobacteriae) [Preiss 1978]; phosphoenolpyruvate [Preiss 1978]; trehalose phosphate [Preiss 1978]
Ki in Auxenochlorella pyrenoidosa: 0.18 mM for phosphate (pH 8.5, in absence of 3-phosphoglycerate) [Preiss 1978]; 1 mM for phosphate (pH 8.5, in presence of 2 mM 3-phosphoglycerate) [Preiss 1978]
KM in Auxenochlorella pyrenoidosa: kinetic study [Preiss 1978]; effect of activators on substrate kinetic parameters of bacterial enzymes [Preiss 1978]
Source tissue in Auxenochlorella pyrenoidosa: endosperm [Preiss 1978]; leaf [Preiss 1978]
pH optimum in Auxenochlorella pyrenoidosa: 8.5 (optimum for both the activated and unactivated reactions) [Preiss 1978]

Protein in Rhodomicrobium vannielii / Rhodopseudomonas palustris / Rubrivivax gelatinosus: studied in [Yung 1982, Yung 1981, Preiss 1978]
Natural substrates and products in Rhodomicrobium vannielii / Rhodopseudomonas palustris / Rubrivivax gelatinosus: ATP + alpha-D-glucose 1-phosphate <=> diphosphate + ADP-glucose (first unique reaction in synthesis of alpha-1,4-glucosidic linkage) [Preiss 1978]; ATP + alpha-D-glucose 1-phosphate <=> diphosphate + ADP-glucose (one of the main regulatory steps in starch biosynthesis in plants) [Preiss 1978]; ATP + alpha-D-glucose 1-phosphate <=> diphosphate + ADP-glucose (major regulated step in the bacterial glycogen biosynthesis pathway) [Preiss 1978]
Substrates and products in Rhodomicrobium vannielii / Rhodopseudomonas palustris / Rubrivivax gelatinosus: ATP + alpha-D-glucose 1-phosphate <=> diphosphate + ADP-glucose [Yung 1982, Yung 1981, Preiss 1978]
Metals and ions in Rhodomicrobium vannielii / Rhodopseudomonas palustris / Rubrivivax gelatinosus: Mg2+ (requirement) [Yung 1982, Yung 1981, Preiss 1978]
Activators (+) in Rhodomicrobium vannielii / Rhodopseudomonas palustris / Rubrivivax gelatinosus: D-fructose 6-phosphate (activation) [Yung 1982, Preiss 1978]; 1,6-Hexanediol bisphosphate (activation) [Preiss 1978]; 2-keto-3-deoxy phosphogluconate (activation) [Preiss 1978]; 2-oxobutyrate (slight activation, pyruvate analog) [Preiss 1978]; 3-phosphoglycerate (activation) [Preiss 1978]; 3-phosphoglycerate (pH-dependent) [Preiss 1978]; D-fructose 1,6-bisphosphate (allosteric activator) [Preiss 1978]; D-ribose 5-phosphate (D-fructose 6-phosphate analog) [Preiss 1978]; deoxyribose 5-phosphate (activation, D-fructose 6-phosphate analog) [Preiss 1978]; glyceraldehyde 3-phosphate [Preiss 1978]; Hydroxypyruvate (slight activation, pyruvate analog) [Preiss 1978]; NADPH [Preiss 1978]; phosphoenolpyruvate (activation) [Preiss 1978]; pyridoxal 5'-phosphate (activation) [Preiss 1978]; pyridoxal 5'-phosphate (allosteric activator) [Preiss 1978]; pyruvate (activation, kinetics) [Preiss 1978]; sedoheptulose 1,7-diphosphate (activation) [Preiss 1978]
Inhibitors (-) in Rhodomicrobium vannielii / Rhodopseudomonas palustris / Rubrivivax gelatinosus: ADP (allosteric inhibitor; not) [Preiss 1978]; AMP (allosteric inhibitor; kinetics; not) [Preiss 1978]; phosphate (allosteric inhibitor; kinetics) [Preiss 1978]; phosphoenolpyruvate [Preiss 1978]; trehalose phosphate [Preiss 1978]
KM in Rhodomicrobium vannielii / Rhodopseudomonas palustris / Rubrivivax gelatinosus: kinetic study [Preiss 1978]; effect of activators on substrate kinetic parameters of bacterial enzymes [Preiss 1978]
Source tissue in Rhodomicrobium vannielii / Rhodopseudomonas palustris / Rubrivivax gelatinosus: endosperm [Preiss 1978]; leaf [Preiss 1978]

Protein in Chlorobaculum thiosulfatiphilum: studied in [Preiss 1978]
Natural substrates and products in Chlorobaculum thiosulfatiphilum: ATP + alpha-D-glucose 1-phosphate <=> diphosphate + ADP-glucose (first unique reaction in synthesis of alpha-1,4-glucosidic linkage) [Preiss 1978]; ATP + alpha-D-glucose 1-phosphate <=> diphosphate + ADP-glucose (one of the main regulatory steps in starch biosynthesis in plants) [Preiss 1978]; ATP + alpha-D-glucose 1-phosphate <=> diphosphate + ADP-glucose (major regulated step in the bacterial glycogen biosynthesis pathway) [Preiss 1978]
Substrates and products in Chlorobaculum thiosulfatiphilum: ATP + alpha-D-glucose 1-phosphate <=> diphosphate + ADP-glucose [Preiss 1978]
Metals and ions in Chlorobaculum thiosulfatiphilum: Mg2+ (requirement) [Preiss 1978]
Activators (+) in Chlorobaculum thiosulfatiphilum: 1,6-Hexanediol bisphosphate (activation) [Preiss 1978]; 2-keto-3-deoxy phosphogluconate (activation) [Preiss 1978]; 2-oxobutyrate (slight activation, pyruvate analog) [Preiss 1978]; 3-phosphoglycerate (activation) [Preiss 1978]; 3-phosphoglycerate (pH-dependent) [Preiss 1978]; D-fructose 1,6-bisphosphate (allosteric activator) [Preiss 1978]; D-fructose 6-phosphate (activation) [Preiss 1978]; D-ribose 5-phosphate (D-fructose 6-phosphate analog) [Preiss 1978]; deoxyribose 5-phosphate (activation, D-fructose 6-phosphate analog) [Preiss 1978]; glyceraldehyde 3-phosphate [Preiss 1978]; Hydroxypyruvate (slight activation, pyruvate analog) [Preiss 1978]; NADPH [Preiss 1978]; phosphoenolpyruvate (activation) [Preiss 1978]; pyridoxal 5'-phosphate (activation) [Preiss 1978]; pyridoxal 5'-phosphate (allosteric activator) [Preiss 1978]; pyruvate (activation, kinetics) [Preiss 1978]; sedoheptulose 1,7-diphosphate (activation) [Preiss 1978]
Inhibitors (-) in Chlorobaculum thiosulfatiphilum: ADP (allosteric inhibitor; not) [Preiss 1978]; AMP (allosteric inhibitor; kinetics; not) [Preiss 1978]; phosphate (allosteric inhibitor; kinetics) [Preiss 1978]; phosphoenolpyruvate [Preiss 1978]; trehalose phosphate [Preiss 1978]
KM in Chlorobaculum thiosulfatiphilum: kinetic study [Preiss 1978]; effect of activators on substrate kinetic parameters of bacterial enzymes [Preiss 1978]
Source tissue in Chlorobaculum thiosulfatiphilum: endosperm [Preiss 1978]; leaf [Preiss 1978]

Protein in Clostridium pasteurianum: studied in [Preiss 1978]
Natural substrates and products in Clostridium pasteurianum: ATP + alpha-D-glucose 1-phosphate <=> diphosphate + ADP-glucose (first unique reaction in synthesis of alpha-1,4-glucosidic linkage) [Preiss 1978]; ATP + alpha-D-glucose 1-phosphate <=> diphosphate + ADP-glucose (one of the main regulatory steps in starch biosynthesis in plants) [Preiss 1978]; ATP + alpha-D-glucose 1-phosphate <=> diphosphate + ADP-glucose (major regulated step in the bacterial glycogen biosynthesis pathway) [Preiss 1978]
Substrates and products in Clostridium pasteurianum: ATP + alpha-D-glucose 1-phosphate <=> diphosphate + ADP-glucose [Preiss 1978]
Metals and ions in Clostridium pasteurianum: Mg2+ (requirement) [Preiss 1978]
Activators (+) in Clostridium pasteurianum: 1,6-Hexanediol bisphosphate (activation) [Preiss 1978]; 2-keto-3-deoxy phosphogluconate (activation) [Preiss 1978]; 2-oxobutyrate (slight activation, pyruvate analog) [Preiss 1978]; 3-phosphoglycerate (activation) [Preiss 1978]; 3-phosphoglycerate (pH-dependent) [Preiss 1978]; D-fructose 1,6-bisphosphate (allosteric activator) [Preiss 1978]; D-fructose 6-phosphate (activation) [Preiss 1978]; D-fructose 6-phosphate (no activation) [Preiss 1978]; D-ribose 5-phosphate (D-fructose 6-phosphate analog) [Preiss 1978]; deoxyribose 5-phosphate (activation, D-fructose 6-phosphate analog) [Preiss 1978]; glyceraldehyde 3-phosphate [Preiss 1978]; Hydroxypyruvate (slight activation, pyruvate analog) [Preiss 1978]; NADPH [Preiss 1978]; phosphoenolpyruvate (activation) [Preiss 1978]; pyridoxal 5'-phosphate (activation) [Preiss 1978]; pyridoxal 5'-phosphate (allosteric activator) [Preiss 1978]; sedoheptulose 1,7-diphosphate (activation) [Preiss 1978]
Inhibitors (-) in Clostridium pasteurianum: ADP (allosteric inhibitor; not) [Preiss 1978]; AMP (allosteric inhibitor; kinetics; not) [Preiss 1978]; phosphate (allosteric inhibitor; kinetics) [Preiss 1978]; phosphoenolpyruvate [Preiss 1978]; trehalose phosphate [Preiss 1978]
KM in Clostridium pasteurianum: kinetic study [Preiss 1978]; effect of activators on substrate kinetic parameters of bacterial enzymes [Preiss 1978]
Source tissue in Clostridium pasteurianum: endosperm [Preiss 1978]; leaf [Preiss 1978]

Protein in Persea americana: avocado [Preiss 1978]
Natural substrates and products in Persea americana: ATP + alpha-D-glucose 1-phosphate <=> diphosphate + ADP-glucose (first unique reaction in synthesis of alpha-1,4-glucosidic linkage) [Preiss 1978]; ATP + alpha-D-glucose 1-phosphate <=> diphosphate + ADP-glucose (one of the main regulatory steps in starch biosynthesis in plants) [Preiss 1978]; ATP + alpha-D-glucose 1-phosphate <=> diphosphate + ADP-glucose (major regulated step in the bacterial glycogen biosynthesis pathway) [Preiss 1978]
Substrates and products in Persea americana: ATP + alpha-D-glucose 1-phosphate <=> diphosphate + ADP-glucose [Preiss 1978]
Metals and ions in Persea americana: Mg2+ (requirement) [Preiss 1978]
Activators (+) in Persea americana: 1,6-Hexanediol bisphosphate (activation) [Preiss 1978]; 2-keto-3-deoxy phosphogluconate (activation) [Preiss 1978]; 2-oxobutyrate (slight activation, pyruvate analog) [Preiss 1978]; 3-phosphoglycerate (activation) [Preiss 1978]; 3-phosphoglycerate (pH-dependent) [Preiss 1978]; D-fructose 1,6-bisphosphate (allosteric activator) [Preiss 1978]; D-fructose 6-phosphate (activation) [Preiss 1978]; D-ribose 5-phosphate (D-fructose 6-phosphate analog) [Preiss 1978]; deoxyribose 5-phosphate (activation, D-fructose 6-phosphate analog) [Preiss 1978]; glyceraldehyde 3-phosphate [Preiss 1978]; Hydroxypyruvate (slight activation, pyruvate analog) [Preiss 1978]; NADPH [Preiss 1978]; phosphoenolpyruvate (activation) [Preiss 1978]; pyridoxal 5'-phosphate (activation) [Preiss 1978]; pyridoxal 5'-phosphate (allosteric activator) [Preiss 1978]; sedoheptulose 1,7-diphosphate (activation) [Preiss 1978]
Inhibitors (-) in Persea americana: ADP (allosteric inhibitor; not) [Preiss 1978]; AMP (allosteric inhibitor; kinetics; not) [Preiss 1978]; phosphate (allosteric inhibitor; kinetics; plants, algae, cyanobacteriae) [Preiss 1978]; phosphoenolpyruvate [Preiss 1978]; trehalose phosphate [Preiss 1978]
KM in Persea americana: kinetic study [Preiss 1978]; effect of activators on substrate kinetic parameters of bacterial enzymes [Preiss 1978]
Source tissue in Persea americana: endosperm [Preiss 1978]; leaf [Preiss 1978]; mesocarp [Preiss 1978]

References:
[Yung 1982] Yung, S.G.; Preiss, J. Biosynthesis of bacterial glycogen: purification and structural and immunological properties of Rhodopseudomonas sphaeroides ADPglucose synthetase (1982), J. Bacteriol., 151, 742-749.
[Yung 1981] Yung, S.G.; Preiss, J. Biosynthesis of bacterial glycogen: purification and structural properties of Rhodospirillum tenue adenosine diphosphate glucose synthetase (1981), J. Bacteriol., 147, 101-109.
[Ribéreau-Gayon 1971] Ribéreau-Gayon, G.; Sabraw, A.; Lammel, C.; Preiss, J. Biosynthesis of bacterial glycogen IX: regulatory properties of the adenosine diphosphate glucose pyrophosphrylases of the Enterobacterieae (1971), Arch. Biochem. Biophys., 142, 675-692.
[Preiss 1978] Preiss, J. Regulation of adenosine diphosphate glucose pyrophosphorylase (1978), Adv. Enzymol. Relat. Areas Mol. Biol., 46, 317-381.
[Crevillen 2003] Crevillen, P.; Ballicora, M.A.; Merida, A.; Preiss, J.; Romero, J.M. The different large subunit isoforms of Arabidopsis thaliana ADP-glucose pyrophosphorylase confer distinct kinetic and regulatory properties to the heterotetrameric enzyme (2003), J. Biol. Chem., 278, 28508-28515.
[Prasad 2004] Prasad, P.V.V.; Boote, K.J.; Vu, J.C.V.; Allen, L.H., Jr. The carbohydrate metabolism enzymes sucrose-P synthase and ADG-pyrophosphorylase in Phaseolus bean leaves are up-regulated at elevated growth carbon dioxide and temperature (2004), Plant Sci., 166, 1565-1573.
[Ballicora 2004] Ballicora, M.A.; Iglesias, A.A.; Preiss, J. ADP-glucose pyrophosphorylase: A regulatory enzyme for plant starch synthesis (2004), Photosynth. Res., 79, 1-24.
[Chen 2007] Chen, L.S.; Qi, Y.P. Dithiothreitol decreases in vitro activity of ADP-glucose pyrophosphorylase from leaves of apple (Malus domestica Borkh.) and many other plant species (2007), Phytochem. Anal., 18, 300-305.